Ortholog: 1,4-beta-D-xylan synthase
KEGG ortholog K00770
EC: 2.4.2.24

Reactions catalysed
* UDP-D-xylose + 1,4-beta-D-Xylan <=> UDP + 1,4-beta-D-Xylan (R03928)
* Xylan(n) + UDP-D-xylose <=> Xylan(n+1) + UDP (R06083)

Pathways
* Amino sugar and nucleotide sugar metabolism (map00520)
* Metabolic pathways (map01100)

Functional classification
* KEGG Orthology (KO) > Brite Hierarchies > Protein families: metabolism > Glycosyltransferases
* Enzymes > 2. Transferases > 2.4  Glycosyltransferases > 2.4.2  Pentosyltransferases > 2.4.2.24  1,4-beta-D-xylan synthase
* Glycosyltransferases > Polysaccharide > Structural polysaccharide
* Glycosyltransferase reactions [br08203.html] > Xylosyltransferase reactions

Genes in model organisms
* Arabidopsis thaliana (thale cress): CSLD5
* Oryza sativa japonica (Japanese rice): CSLD4

Cross-references
* GO: 0047517
* CAZy: GT2

References
* Bernal AJ et al. Disruption of ATCSLD5 results in reduced growth, reduced xylan and homogalacturonan synthase activity and altered xylan occurrence in Arabidopsis. Plant J 52:791-802 (2007) doi:10.1111/j.1365-313X.2007.03281.x
